Candidate Homo sapiens genes, from OCR of the figure and alias matching: RHOA, ROCK1, ROCK2, PPP1R12A, MLC1, MYLK, MYLK2, MYLK3, PIK3CA, PIK3CB, PIK3CD, PIK3CG, PIK3R3, PIK3R4, PIK3R5, PIK3R6, PIK3R1, PIK3R2, AKT1, AKT2, AKT3, NOS3, ENO4, ARHGEF12

Caption: Antihypertensive mechanism of Eucommiae Folium (EF) via the ras homolog family member A (RhoA)/Rho-associated protein kinase (ROCK) signaling pathway. PI3K: phosphatidylinositol 3-kinase; MYPT-1: myosin phosphatase target subunit 1; MLC: myosin light chain; eNOS: endothelial nitric oxide synthase; l-Arg: l-arginine; NO: nitric oxide; p-MLC: phospho-myosin light chain; MLCP: myosin light chain phosphatase; MLCPh: myosin light chain phosphor; MLCK: myosin light chain kinase.
Paper: Potential therapeutic effects and applications of Eucommiae Folium in secondary hypertension. Mengyuan Li, et al. J Pharm Anal. 2022 Oct;12(5):711-718. PMC9615539, F1
Pathway figure: Therapeutic effects and applications of Eucommiae Folium in secondary hypertension
